a holo [SpnB polyketide synthase] (cpd48943) in ModelSEED biochemistry

formula C14H26N3O8PR2S, charge 0; SMILES *[NH2+][C@@H](COP(=O)([O-])OCC(C)(C)[C@@H](O)C(=O)NCCC(=O)NCCS)C(*)=O

MetaCyc SpnB-PKS

Formed in:
- NADPH + 2 H+ + D-methylmalonyl-CoA + 5-hydroxy-heptanoyl-[SpnB polyketide synthase] + a holo [SpnC polyketide synthase] <=> NADP + CoA + CO2 + (2S)-3,7-dihydroxy-2-methylnonanoyl-[SpnC polyketide synthase] + a holo [SpnB polyketide synthase] (rxn58136)
Consumed in:
- 2 NADPH + 3 H+ + Malonyl-CoA + 3-hydroxy-pentanoyl-[SpnA polyketide synthase] + a holo [SpnB polyketide synthase] <=> H2O + 2 NADP + CoA + CO2 + 5-hydroxy-heptanoyl-[SpnB polyketide synthase] + a holo [SpnA polyketide synthase] (rxn57854)